GIC1 (SGD:S000001103)
GO-CAM causal activity model. Organism: Saccharomyces cerevisiae S288C.

Annotated activities:
- GIC1 acts in Cdc42 protein signal transduction [PMID 9367979]
- GIC1 acts in septin ring organization [PMID 16371506]
- GIC1 acts in establishment of cell polarity [PMID 9367980]
- GIC1 acts in regulation of exit from mitosis [PMID 14734533]
- GIC1 has small GTPase binding; input CDC42 [PMID 9367980]
Other statements:
- GIC1 (located in cellular bud neck) [PMID 9367979]
- GIC1 (located in cellular bud tip) [PMID 9367979]
- GIC1 (located in cytoplasm) [PMID 22842922]
- GIC1 (located in incipient cellular bud site) [PMID 9367979]
- GIC1 (located in mating projection tip) [PMID 9367980]
- GIC1 (located in nucleus) [PMID 22842922]